LINC02683 (Homo sapiens): relations recorded in Comparative Toxicogenomics Database

LINC02683 is affected by formaldehyde [PMID 27905399].